TPO3 (SGD:S000006360)
GO-CAM causal activity model. Organism: Saccharomyces cerevisiae S288C.

Annotated activities:
- TPO3 acts in spermine transport [mutant phenotype: PMID 11171066]
- TPO3 has spermine transmembrane transporter activity [mutant phenotype: PMID 11171066]
Other statements:
- TPO3 (located in cell periphery) [high throughput direct assay: PMID 26928762]
- TPO3 (located in fungal-type vacuole membrane) [mutant phenotype: PMID 11171066]
- TPO3 (located in plasma membrane) [direct assay: PMID 12562762]